Hedgehog signalling in the tumourigenesis and metastasis of osteosarcoma, and its potential value in the clinical therapy of osteosarcoma
Hedgehog signalling in the tumourigenesis and metastasis of osteosarcoma, and its potential value in the clinical therapy of osteosarcoma. Zhihong Yao, et al. Cell Death Dis. 2018 Jun;9(6):701. PMC5999604, F1

Briefly, in Drosophila, the core components of the Hh pathway include Hh ligands; the Patched receptor (Ptc); the transcription factor cubitus interruptus (Ci); the signalling activator G-protein-coupled receptor-like protein Smoothened (Smo); and a signal transducer, such as Costal (Cos2), Fused (Fu) or Suppressor of Fused (SuFu). a Off-state. The Hh signalling pathway is inactive in the absence of a Hh ligand. The seven-pass transmembrane protein Smo is repressed by Ptc. The target genes of the Hh signalling pathway are not transcribed or expressed. b On-state. In the presence of the Hh ligand, the Hh ligand binds to Ptc, and the repression of Smo is alleviated, initiating the classical Hh signalling pathway. The cascade of cytoplasmic protein complexes (such as Su, SuFu and Cos2) is activated, and the downstream transcription factor Ci translocates to the nucleus, leading to the transcription of target genes. Hh Hedgehog ligand, Smo Smoothened, PTCH1 Patched1, GLI glioma-associated oncogene family zinc finger

Automatic matches of the figure's words to Drosophila melanogaster gene names (unchecked): smo, ptc, fu, Cir, hh, cia
Automatic matches of the figure's words to Homo sapiens gene names (unchecked): BOC, SMO, DIP, GSK3B, SUFU
Automatic matches of the figure's words to Mus musculus gene names (unchecked): Boc, Smo, Gsk3b, Sufu, cir, ci
